Organisms with evidence: Escherichia coli, Ipomoea batatas, Petroselinum crispum, Rhodotorula glutinis, Arabidopsis thaliana
Source: PlantCyc 17.0

Reaction steps (part 2 of 2):
8. trans-6-hydroxyferuloyl-CoA => scopoletin + coenzyme A (spontaneous)
9. (E)-caffeoyl-CoA + 2-oxoglutarate + dioxygen => 2,4,6-trihydroxycinnamoyl-CoA + succinate + CO2 (EC 1.14.11)
   enzyme: caffeoyll 2'-hydroxylase [Ipomoea batatas], encoded by C2'H (IbF6H2-1-1); evidence: PMID 22169019. Note: Ipomoea batatas (sweet potato) accumulates the coumarins umbelliferone and scopoletin after biotic and abiotic stresses. The C2'H gene encodes a bifunctional 2-oxoglutarate-dependent dioxygenase that catalyzes the ortho-hydroxylation of both feruloyl-CoA (an intermediate for the biosynthesis of scopoletin) and 4-coumaroyl-CoA (an intermediate for the biosynthesis of umbelliferone). A cDNA encoding the enzyme, named lb2-1-1 was isolated by PCR based on its similarity to the F6'H1 gene of Arabidopsis thaliana col. The cDNA was cloned with a His tag and expressed in Escherichia coli, and the recombinant protein was purified to homogeneity and characterized. The gene showed strong expression signals in underground stems and stems, but only slight expression in tuber tissues. The organism possesses a second gene that encodes a similar enzyme that is specific for feruloyl-CoA.
   follows step 5
10. 2,4,6-trihydroxycinnamoyl-CoA => esculetin + coenzyme A (spontaneous)
11. 4-coumarate + coenzyme A + ATP => (E)-4-coumaroyl-CoA + AMP + pyrophosphate (EC 6.2.1.12)
   enzyme: 4-coumarate coenzyme A ligase [Lithospermum erythrorhizon], encoded by LE4CL-1; activated by Mg2+ (allosteric); evidence: PMID 8564301, 12232327. Note: 4-coumarate coenzyme A ligase (4CL) is the first enzyme involved in the conversion of 4-coumarate to 4-hydroxybenzoate, an important intermediate in the biosynthesis of quinones, general phenylpropanoid biosynthesis, and lignin biosynthesis. Two near full-length cDNAs (LE4CL-1, LE4CL-2), which encode 4-coumarate coenzyme A ligase (4CL), were cloned from a library of Lithospermum erythrorhizon. Genomic southern blot experiments suggested that there are probably three copies of LE4CL-1, whose transcription level was higher than that of LE4CL-2, in the Lithospermum erythrorhizon genome. The enzyme activity was demonstrated in cell free extracts, and was dependent on ATP, Mg2+, and coenzyme A.
   enzyme: 4-coumarate coenzyme A ligase [Arabidopsis thaliana], encoded by 4CL5 (AT3G21230)
   enzyme: 4-Coumarate:coenzyme A ligase [Sorghum bicolor], encoded by Sb04g005210.1; evidence: PMID 22313236. Note: 4-coumarate:CoA ligase (4CL) catalyzes the formation of 4-coumaroyl CoA, a precursor of monolignols. Phylogenetic analysis of the sorghum genome revealed 24 4CL(-like) proteins, five of which cluster with bona fide 4CLs from other species. Using a map-based cloning approach and analysis of two independent mutant alleles, the sorghum brown midrib2 (bmr2) locus was shown to encode 4CL. In vitro enzyme assays indicated that its preferred substrate is 4-coumarate. Missense mutations in the two bmr2 alleles result in loss of 4CL activity, probably as a result of improper folding as indicated by molecular modeling. Bmr2 is the most highly expressed 4CL in sorghum stems, leaves and roots, both at the seedling stage and in pre-flowering plants, but the products of several paralogs also display 4CL activity and compensate for some of the lost activity. The contribution of the paralogs varies between developmental stages and tissues. Gene expression assays indicated that Bmr2 is under auto-regulatory control, as reduced 4CL activity results in over-expression of the defective gene. Several 4CL paralogs are also up-regulated in response to the mutation.
   enzyme: 4-coumarate--CoA ligase [Oryza sativa], encoded by LOC_Os02g08100.1 (LOC_Os02g08100); evidence: PMID 21807887. Note: 4-Coumarate:coenzyme A ligase (4CL; EC 6.2.1.12) is a key enzyme in the phenylpropanoid metabolic pathways for monolignol and flavonoid biosynthesis. Its function is not completely understood in monocotyledons, which display a different monolignol composition and phenylpropanoid profile. In this study, five members of the 4CL gene family in the rice (Oryza sativa) genome were cloned and analyzed. Suppression of the expression of one of them, Os4CL3, resulted in significant lignin reduction, shorter plant growth, and other morphological changes. The 4CL-suppressed transgenics also displayed decreased panicle fertility, which may be attributed to abnormal anther development as a result of disrupted lignin synthesis. This study demonstrates that the rice 4CLs exhibit different in vitro catalytic properties from those in dicots and that 4CL-mediated metabolism in vivo may play important roles in regulating a broad range of biological events over the course of rice growth and development.
   enzyme: 4-coumarate--CoA ligase [Petroselinum crispum], encoded by 4CL2; evidence: PMID 921295, 3169018, 23644174. Note: There are two 4-coumarate:CoA ligase (4CL) isoenzymes in parsley (Petroselinum crispum, enoded by the 4CL1 and 4CL2 genes. The enzymes are specific for cinnamate and its ring-substituted derivatives. Similar activity has been observed with 4-coumarate and ferulate. The enzymes activity increases greatly upon irradiation of the cells. Near full-length cDNAs corresponding to the two genes have been sequenced and their primary structures were deduced. In order to purify the enzymes, RNA isolated from elicitor-treated cells was translated in vitro, and the products were immunoprecipitated with 4CL-specific antiserum and separated by two-dimensional polyacrylamide-gel electrophoresis. The two isoenzymes, which are nearly identical in their primary structures, are indistinguishable with regard to substrate specificity. The 4CL2 gene has been cloned and expressed in Escherichia coli for multiple projects aimed at the recombinant production of flavonoids [PMID 17468269, 23644174].
   enzyme: 4-coumarate:coenzyme A ligase [Pinus massoniana], encoded by 4CL1. Note: The coumarate:coenzyme A ligase 1 gene, isolated from Pinus massoniana Lamb (Pm4CL1), was functionally characterized using transgenic tobacco (Nicotiana tabacum L.) as a model plant. Results revealed that 4CL1 enzyme activity and lignin content in most antisense Pm4CL1 transgenic tobacco lines were decreased as compared to wild-type. In contrast, in the sense Pm4CL1 transgenic tobacco lines, average 4CL1 enzyme activity and lignin content were increased. These results support the participation of Pm4CL1 in lignin biosynthesis in P. massoniana.
   enzyme: 4-coumarate-CoA ligase [Arabidopsis thaliana], encoded by 4CL1 (AT1G51680), 4CL2 (AT3G21240), 4CL3 (AT1G65060); evidence: PMID 10417722. Note: 4-coumarate coenzyme A ligase is encoded by a gene family of three members, 4CL1, 4CL2 and 4CL3. The 4CL1, 4CL2 and 4CL3 proteins were expressed in E. coli where they were shown to have different substrate specificities. 4CL1 has higher substrate specificity for 4-coumarate and caffeate than ferulate. 4CL2 has higher specificity for caffeate than coumarate, and ferulate is not a substrate of 4CL2. 4CL3 has higher specificity for 4-coumarate than caffeate and ferulate. All three proteins are also able to convert cinnamate, albeit with low efficiency, and none would convert sinapate.
   enzyme: 4-coumarate coenzyme A ligase [Arabidopsis thaliana], encoded by 4CL1 (AT1G51680); evidence: PMID 10417722. Note: 4-coumarate coenzyme A ligase is encoded by a gene family of three members, 4CL1, 4CL2 and 4CL3. The 4CL1, 4CL2 and 4CL3 proteins were expressed in E. coli where they were shown to have different substrate specificities. 4CL1 has higher substrate specificity for 4-coumarate and caffeate than ferulate. 4CL2 has higher specificity for caffeate than coumarate, and ferulate is not a substrate of 4CL2. 4CL3 has higher specificity for 4-coumarate than caffeate and ferulate. All three proteins are also able to convert cinnamate, albeit with low efficiency, and none would convert sinapate.
   enzyme: 4-Coumarate:coenzyme A ligase [Panicum virgatum], encoded by Pavirv00037939m; evidence: PMID 21790609. Note: 4-Coumarate:coenzyme A ligase (4CL) is one of the key enzymes involved in the monolignol biosynthethic pathway. Two homologous 4CL genes, Pv4CL1 and Pv4CL2, were identified in switchgrass (Panicum virgatum) through phylogenetic analysis. Gene expression patterns and enzymatic activity assays suggested that Pv4CL1 is involved in monolignol biosynthesis. Stable transgenic plants were obtained with Pv4CL1 down-regulated. RNA interference of Pv4CL1 reduced extractable 4CL activity by 80%, leading to a reduction in lignin content with decreased guaiacyl unit composition. Altered lignification patterns in the stems of RNAi transgenic plants were observed with phloroglucinol-HCl staining. The transgenic plants also had uncompromised biomass yields. The results supports that Pv4CL1, but not Pv4CL2, is the key 4CL isozyme involved in lignin biosynthesis.
   enzyme: 4-coumarate coenzyme A ligase [Lithospermum erythrorhizon], gene not recorded
   enzyme: 4-coumarate:CoA ligase [Hypericum calycinum], encoded by CNL; activated by K+, Mg2+; located in peroxisome; evidence: PMID 22992510. Note: CNL has cinnamate:CoA ligase activity based on in vitro assays. Though CNL can act on a number of substrates, the level of activity is substantially reduced when compounds other than trans-cinnamate are used in the assay. For example, CoA ligase activity is drops by almost 80% when 4-coumarate is used as the substrate. Transcripts of CNL are up-regulated following treatment with a yeast elicitor and prior to production of the hyperxanthone E phytoalexin suggesting that this enzyme helps to shunt trans-cinnamate towards benzenoid compound biosynthesis, such as hyperxanthone E biosynthesis, and away from phenylpropanoid biosynthesis. The activity of this enzyme depends on Mg2+ and K+. Optimal concentrations for these cations are 2.5 and 100 mM, respectively.
   enzyme: 4-coumarate:CoA ligase [Petunia x hybrida], encoded by CNL; located in peroxisome; evidence: PMID 22649270, 22771854. Note: CNL (CiNnamate:CoA Ligase),also known as AAE (Acyl Activating Enzyme), is believed to perform the first committed step in a benzenoid biosynthetic route in Petunia x hybrida [PMID 22771854, 22649270]. Recombinant His-tagged CNL affinity-purified from E.coli showed activity with 4-coumarate, trans-caffeate, and trans-cinnamate in vitro. But, it had the highest affinity for and highest catalytic activity with trans-cinnamate suggesting that this is the preferred endogenous substrate for this enzyme. CNL/AAE did not show any activity with ferulic acid, benzoic acid, or short, medium, or long-chain fatty acids. Its cinnamate:CoA ligase activity was further supported through experiments performed using a chemically refolded recombinant preparation of CNL derived from a cDNA that gives rise to a shorter protein. Several additional types of evidence support the identity of CNL/AAE as a trans-cinnamate:CoA ligase. First, changes in AAE transcripts levels seem to match those observed for other enzymes participating in the floral volatile benzenoid/phenylpropanoid biosynthetic pathway and CNL/AAE transcripts are similarly expressed at a notably higher level in petal limb tissue. Second, RNAi-based analyses reveal that knocking down CNL/AAE transcript levels compromise the ability of the plants to produce benzenoid compounds downstream of benzoyl-CoA such as phenylethylbenzoate and benzylbenzoate. Finally, CNL/AAE localizes to the peroxisome consistent with the localization of another enzyme in this pathway [PMID 22649270, 22771854, 19659733].
   follows step 1
12. (E)-4-coumaroyl-CoA + 2-oxoglutarate + dioxygen => 2,4-dihydroxycinnamoyl-CoA + succinate + CO2 (EC 1.14.11.62)
   enzyme: 4-coumaroyl 2'-hydroxylase [Ruta graveolens], encoded by JF799117; inhibited by psoralen (competitive); evidence: PMID 22168819, 18547395. Note: The JF799117 gene from Ruta graveolens encodes a bifunctional 2-oxoglutarate-dependent dioxygenase. The gene was identified based on its similarity to the At3G13610 gene of Arabidopsis thaliana col, which encodes an enzyme that catalyzes the hydroxylation of 6'-hydroxyferuloyl-CoA to 6'-hydroxyferuloyl-CoA. The gene was cloned and expressed in E. coli with a His tag, and the recombinant protein was purified to homogeneity. The purified enzyme catalyzed the hydroxylation of 4-coumaroyl-CoA and 6'-hydroxyferuloyl-CoA, producing 2,4-dihydroxycinnamate and 6'-hydroxyferuloyl-CoA, respectively. These two products undergo spontaneous lactonization, leading to formation of umbelliferone and scopoletin, respectively. The gene was also transiently expressed in Nicotiana benthamiana, and analysis of recombinant plants showed high levels of umbelliferone and scopoletin, both of which were absent in control plants.
   enzyme: 4-coumaroyl 2'-hydroxylase [Ipomoea batatas], encoded by C2'H (IbF6H2-1-1); evidence: PMID 22169019. Note: Ipomoea batatas (sweet potato) accumulates the coumarins umbelliferone and scopoletin after biotic and abiotic stresses. The C2'H gene encodes a bifunctional 2-oxoglutarate-dependent dioxygenase that catalyzes the ortho-hydroxylation of both feruloyl-CoA (an intermediate for the biosynthesis of scopoletin) and 4-coumaroyl-CoA (an intermediate for the biosynthesis of umbelliferone). A cDNA encoding the enzyme, named lb2-1-1 was isolated by PCR based on its similarity to the F6'H1 gene of Arabidopsis thaliana col. The cDNA was cloned with a His tag and expressed in Escherichia coli, and the recombinant protein was purified to homogeneity and characterized. The gene showed strong expression signals in underground stems and stems, but only slight expression in tuber tissues. The organism possesses a second gene that encodes a similar enzyme that is specific for feruloyl-CoA.
13. 2,4-dihydroxycinnamoyl-CoA => umbelliferone + coenzyme A (spontaneous)

Genes (20): 4CL2, 4CL1, CNL, G-27147, ROMT-15, CCoAOMT1, CAMT_MEDSA, CCoAOMT, AT1G67990, AT4G26220, Lus10019841.g, AT3G13610, JF799117, C2'H, LE4CL-1, 4CL5, Sb04g005210, LOC_Os02g08100.1, Pavirv00037939m, 4CL3

Pathway name: coumarins biosynthesis (engineered) (part 2 of 2)
